Curated chemical-gene interactions, Comparative Toxicogenomics Database
Organism: Oryzias latipes

Effects on cell and tissue processes:
- the compound results in increased negative regulation of fertilization, in Ovum (PMID 33486801)

Compound: 4-pentylphenol (MeSH C000614719)
